Organism: Ruminococcus gnavus ATCC 29149
Source: RegPrecise 3
Regulator type: Transcription factor
Size: 3 genes in 2 operons
Method: comparative genomics reconstruction; positions are relative to the first gene's start codon

Regulated operons:
Operon pdxS-pdxT
  Site: AACTGGCAT-(15)-AACTGGATG-(8)-AAGCCAATC at -101 (score 11.5)
  pdxS (RUMGNA_01775): Pyridoxine biosynthesis glutamine amidotransferase, synthase subunit (EC 2.4.2.-)
  pdxT (RUMGNA_01774): Pyridoxine biosynthesis glutamine amidotransferase, glutaminase subunit (EC 2.4.2.-)
Operon pdxU
  Site: AACTGGACT-(15)-AACTGGACA-(8)-TATCCACTT at -75 (score 10.9)
  pdxU (RUMGNA_02238): Substrate-specific component PdxU of predicted pyridoxin-related ECF transporter

Regulon: PdxR regulon
Biological process: Pyridoxine biosynthesis
Effector: Pyridoxal-5-phosphate
Regulator family: GntR/MocR
Regulator locus tag: RUMGNA_00641
Regulog: PdxR - Clostridia-3
